Regulon: MsmR1 regulon
Species: Bifidobacterium breve DSM 20213
Database: RegPrecise 3
Biological process: Alpha-galactosides utilization
Effector: Alpha-galactosides
Regulator family: LacI
Regulator locus tag: BIFBRE_01266
Regulog: MsmR1 - Bifidobacteriaceae
Regulator type: Transcription factor
Size: 1 genes in 1 operons
Method: comparative genomics reconstruction; positions are relative to the first gene's start codon

Regulated operons:
Operon msmR1
  Site: TTCTGAAACCGGTTTCAGAA at -181 (score 6.2)
  msmR1 (BIFBRE_01266): Transcriptional regulator of alpha-galactoside utilization, LacI family
